Organism: Lactococcus lactis subsp. cremoris SK11
Source: RegPrecise 3
Regulator type: RNA regulatory element
Size: 2 genes in 1 operons
Method: comparative genomics reconstruction; positions are relative to the first gene's start codon

Regulated operons:
- rplM-rpsI. Element: CGGTATTGTTTACCC... at -103 (score 52.5). Genes: rplM (LACR_2584): LSU ribosomal protein L13p (L13Ae); rpsI (LACR_2583): SSU ribosomal protein S9p (S16e).

Regulon: L13_leader regulon
Biological process: Ribosome biogenesis
Regulator family: RF00555
Regulog: L13_leader - Streptococcaceae
